MNXR110522: S-adenosyl-L-methionine:demethyldecarbamoylnovobiocin 4''-O-methyltransferase

Reaction: S-adenosyl-L-homocysteine + descarbamoylnovobiocin + H(+) = S-adenosyl-L-methionine + desmethyldescarbamoylnovobiocin
Mass and charge balanced.
EC numbers: 2.1.1.285 (demethyldecarbamoylnovobiocin O-methyltransferase)

The same reaction in each source database:
- KEGG R06771 (S-adenosyl-L-methionine:demethyldecarbamoylnovobiocin 4''-O-methyltransferase): Demethyldecarbamoylnovobiocin + S-Adenosyl-L-methionine <=> Decarbamoylnovobiocin + S-Adenosyl-L-homocysteine
- MetaCyc RXN-14545: S-adenosyl-L-methionine + demethyldecarbamoyl novobiocin => S-adenosyl-L-homocysteine + decarbamoylnovobiocin + H+
- Rhea 36655: desmethyldescarbamoylnovobiocin + S-adenosyl-L-methionine = descarbamoylnovobiocin + S-adenosyl-L-homocysteine + H(+)
- ModelSEED rxn04587 (R06771; S-adenosyl-L-methionine:demethyldecarbamoylnovobiocin 4''-O-methyltransferase): S-Adenosyl-L-methionine + Desmethyldescarbamoylnovobiocin = S-Adenosyl-homocysteine + H+ + Descarbamoylnovobiocin
